Organism: Aliivibrio fischeri (strain MJ11) (Vibrio fischeri)

Member: N-acetylmuramic acid 6-phosphate etherase, gene murQ (VFMJ11_1192), UniProt B5FDJ8, EC 4.2.1.126
  N-acetyl-D-muramate 6-phosphate + H2O = N-acetyl-D-glucosamine 6-phosphate + (R)-lactate [RHEA:26410]
  Evidence for the pathway: by sequence model
Member: N-acetyl-D-glucosamine kinase, gene nagK (VFMJ11_1498), UniProt B5FEF2, EC 2.7.1.59
  N-acetyl-D-glucosamine + ATP = N-acetyl-D-glucosamine 6-phosphate + ADP + H(+) [RHEA:17417]
  Evidence for the pathway: by sequence model

Pathway: peptidoglycan recycling (cell wall biogenesis) in Aliivibrio fischeri (strain MJ11) (Vibrio fischeri).
